Vkorc1 (MGI:MGI:106442)
Organism: Mus musculus
Type: Gene Ontology causal activity model

Annotated activities:
- Vkorc1 acts causally upstream of or within vitamin K biosynthetic process [PMID 12072400]
- Vkorc1 acts causally upstream of or within positive regulation of coagulation [PMID 15879509]
- Vkorc1 acts causally upstream of or within vitamin K metabolic process [PMID 15879509]
- Vkorc1 has vitamin-K-epoxide reductase (warfarin-sensitive) activity [PMID 15879509]
Other statements:
- Vkorc1 (located in endoplasmic reticulum) [PMID 12072400]
- vitamin-K-epoxide reductase (warfarin-sensitive) activity